Decrease, Tyrosine
Key event 2051, AOP-Wiki

Level of organisation: Molecular
Downstream events: Decrease, dopa decarboxylase

Part of:
- Doda decarboxylase leading to mortality (AOP 466, as molecular initiating event)